Heptanoic Acids
Homo sapiens, Comparative Toxicogenomics Database, MeSH D006538

Heptanoic Acids results in increased activity of protein:
- PPARA, PPARD, PPARG (PMID 23391484)

Heptanoic Acids results in increased secretion of protein:
- IL1A (PMID 23999410)

Interactions in context:
- Heptanoic Acids inhibits the reaction [[DCXR protein co-treated with NADP] results in increased reduction of Diacetyl] (PMID 28595002)
- GNA15 protein results in increased susceptibility to Heptanoic Acids (PMID 15598656)
- [GNA15 protein results in increased susceptibility to Heptanoic Acids] which results in increased activity of OR51A5 protein (PMID 15598656)
